References for The HIV Viral Protein R (Vpr) Family (TC 1.A.42)

Coeytaux, E., D. Coulaud, E. Le Cam, O. Danos, and A. Kichler. (2003). The cationic amphipathic α-helix of HIV-1 viral protein R (Vpr) binds to nucleic acids, permeabilizes membranes, and efficiently transfects cells. J. Biol. Chem. 278: 18110-18116.
Fischer, W.B. and H.J. Hsu. (2011). Viral channel forming proteins - modeling the target. Biochim. Biophys. Acta. 1808: 561-571.
Fischer, W.B., Y.T. Wang, C. Schindler, and C.P. Chen. (2012). Mechanism of function of viral channel proteins and implications for drug development. Int Rev Cell Mol Biol 294: 259-321.
Majumder, S., G. Deganutti, L. Pipitò, D. Chaudhuri, J. Datta, and K. Giri. (2024). Computational Insights into the Conformational Dynamics of HIV-1 Vpr in a Lipid Bilayer for Ion Channel Modeling. J Chem Inf Model 64: 3360-3374.
Sabbah, E.N., S. Druillennec, N. Morellet, S. Bouaziz, G. Kroemer, and B.P. Roques. (2006). Interaction between the HIV-1 protein Vpr and the adenine nucleotide translocator. Chem Biol Drug Des 67: 145-154.